Source: MetaCyc pathway diagram

Processes:
1. phosphoenolpyruvate + hydrogencarbonate => oxaloacetate + phosphate
   catalysed by: phosphoenolpyruvate carboxylase (needs or is activated by phosphate); Ppc (needs or is activated by Mg2+, dioxane, GTP, acetyl-CoA, an alcohol, CMP, CDP, β-D-fructose 1,6-bisphosphate) (inhibited by (S)-malate, asp, (RS)-phosphomalate, phospholactate); phosphoenolpyruvate carboxylase; Pep1 (needs or is activated by Mg2+ [cytoplasm], gly [cytoplasm], β-D-glucose 6-phosphate [cytoplasm]) (inhibited by asp [cytoplasm], (S)-malate [cytoplasm]); PpcA; PpcA (needs or is activated by Mg2+) (inhibited by sodium chloride, potassium chloride, ATP, asp, GTP, ADP)
2. oxaloacetate + NADPH + H+ => NADP+ + (S)-malate
   catalysed by: malate dehydrogenase (NADP); Mdh6
3. NADP+ + (S)-malate => pyruvate + NADPH + CO2
   catalysed by: Me1; MaeB (needs or is activated by glu, acetyl phosphate, K+, asp, Mg2+, Mn2+, β-D-glucose 6-phosphate, ammonium) (inhibited by acetyl-CoA, fumarate, oxaloacetate, cyclic-AMP, Zn2+, NADH, NADP+)
4. ATP + phosphate + pyruvate => phosphoenolpyruvate + H+ + AMP + diphosphate
   catalysed by: Pdk1 [chloroplast]; pyruvate phosphate dikinase
5. hydrogencarbonate + H+ <=> CO2 + H2O
   catalysed by: β-carbonic anhydrase; carbonate dehydratase [chloroplast]; Cab; CynT (needs or is activated by Zn2+) (inhibited by acetazolamide, cyanate); CA-I [extracellular region]

Pathway name: C4 photosynthetic carbon assimilation cycle, NADP-ME type

Identifier: PWY-241
